Myg1 (MGI:MGI:1929864)
GO-CAM causal activity model. Organism: Mus musculus.

Annotated activities:
- Myg1 has no recorded molecular function [no data found: GO_REF:0000015]
- Myg1 acts causally upstream of or within locomotory exploration behavior [mutant phenotype: PMID 19818808]
Other statements:
- Myg1 (located in mitochondrion) [sequence orthology: GO_REF:0000008]
- Myg1 (located in nucleus) [sequence orthology: GO_REF:0000008]